Organism: Dictyostelium discoideum
Source: Gene Ontology annotations (dictyBase)

Targets (1):
- dstA (O00910), signal transducer and activator of transcription family protein: target of protein tyrosine kinase activity, direct assay, during or as part of response to cAMP, PMID 31002205

Protein: drkA
Regulator gene: DDB_G0289791, DRK subfamily protein kinase
